# COMT substrate
KEGG drug group DG01592

## Class
  Metabolizing enzyme substrate

## Members
  Epinephrine
  D00095  Epinephrine (USP/INN); Adrenaline (JP19)  <JP/US>
  D00996  Epinephrine hydrochloride (JAN)
  D02149  Epinephrine bitartrate (USP); Adrenaline bitartrate (JAN)  <US>
  Isoprenaline
  D08090  Isoprenaline (INN)
  D01390  Isoproterenol hydrochloride (USP); dl-Isoprenaline hydrochloride (JAN)  <JP/US>
  D02066  Isoproterenol sulfate (USP); Isoprenaline sulfate (JAN)
  D02150  l-Isoprenaline hydrochloride (JP19)  <JP>
  Norepinephrine
  D00076  Noradrenaline (JP19); Norepinephrine (INN)  <JP>
  D05206  Norepinephrine bitartrate (USP)  <US>
  D08284  Norepinephrine hydrochoride
  D09794  Norepinephrine hydrochloride (JAN)
  Dopamine
  D07870  Dopamine (INN)
  D00633  Dopamine hydrochloride (JP19/USP)  <JP/US>
  D12494  Foslevodopa and foscarbidopa  <JP/US>
